ESYT3 (Homo sapiens): relations recorded in Comparative Toxicogenomics Database
This database curates links between chemicals and genes. Its gene-to-gene pairs are inferred by rule, often only because both genes are linked to the same chemical, so the cited papers may not show a direct effect.

ESYT3 has its expression controlled by NOG [PMID 27188386].
ESYT3 is affected by 17beta-estradiol [PMID 22574217]; 4,4'-sulfonyldiphenol [PMID 31601247]; Lactic Acid [PMID 30851411]; N(alpha)-methyl-L-tryptophan [PMID 31054353]; aflatoxin B1 [PMID 27153756]; arsenite(3-) [PMID 23974009]; benzo[a]pyrene [PMID 27901495]; bisphenol A [PMID 31601247]; dorsomorphin [PMID 27188386]; entinostat [PMID 26272509, 27188386]; fonofos [PMID 22847954]; fulvestrant [PMID 31601247]; nickel atom [PMID 24768652]; parathion [PMID 22847954]; sunitinib [PMID 31533062]; terbufos [PMID 22847954]; urethane [PMID 28818685]; valproic acid [PMID 23179753, 29154799].